Pathway figure: Map of pentose phosphate pathway (Genego Metacore) overlapped with quantile-normalized estimations of protein abundance
Paper: Resveratrol suppresses human colon cancer cell proliferation and induces apoptosis via targeting the pentose phosphate and the talin-FAK signaling pathways-A proteomic approach. Jairam Vanamala, et al. Proteome Sci. 2011;9:49-49. PMC3175442, F2
Candidate Homo sapiens genes, from OCR of the figure and alias matching: GPI, RPIA, RPE, TKT

Caption: Map of pentose phosphate pathway (Genego Metacore) overlapped with quantile-normalized estimations of protein abundance. Flags indicate direction of change (red, up-increased, blue; down-decreased) and fold change (length) of protein abundance in relation to solvent control. 1, IGF-1 and 2, Resveratrol. Results were expressed as mean for three replicate experiments for each treatment group.
